# protein LMBR1L
KEGG ortholog K25215
Symbol: LMBR1L

Functional classification:
KEGG Orthology (KO) > Brite Hierarchies > Protein families: genetic information processing > Ubiquitin system
Ubiquitin system > Ubiquitin ligases (E3) > Multi subunit type E3 > LMBR1L-GP78-UBAC2 complex

Genes in model organisms:
Homo sapiens (human): LMBR1L
Mus musculus (house mouse): Lmbr1l
Drosophila melanogaster (fruit fly): lili
Caenorhabditis elegans (nematode): lmbr-1
Rattus norvegicus (rat): Lmbr1l
Danio rerio (zebrafish): lmbr1l

References:
Wojnar P et al. Molecular cloning of a novel lipocalin-1 interacting human cell membrane receptor using phage display. J Biol Chem 276:20206-12 (2001) doi:10.1074/jbc.M101762200
